MNXR138068: Transport of L-Ascorbate by SVCT1 or SVCT2 transporter

Reaction: H(+) (MNXM1) [side 1] + 2 Na(+) (MNXM27) [side 1] + ADP (MNXM40333) [side 1] + L-ascorbate (MNXM727871) [side 1] + phosphate (MNXM9) [side 1] = 2 Na(+) (MNXM27) [side 2] + ATP (MNXM3) [side 1] + L-ascorbate (MNXM727871) [side 2] + H2O (WATER) [side 1]
Mass and charge balanced. Transport between compartments.

The same reaction in each source database:
- BiGG ASCBSVCTtc (Transport of L-Ascorbate by SVCT1 or SVCT2 transporter): ADP C10H12N5O10P2 [cytosol] + H+ [cytosol] + 2 Sodium [cytosol] + Phosphate [cytosol] + L-Ascorbate [cytosol] = ATP C10H12N5O13P3 [cytosol] + H2O H2O [cytosol] + L-Ascorbate [extracellular] + 2 Sodium [extracellular]
- VMH ASCBSVCTtc: Water [cytosol] + ATP [cytosol] + 2 Sodium [extracellular] + L-ascorbate [extracellular] => h [cytosol] + ADP [cytosol] + hydrogenphosphate [cytosol] + 2 Sodium [cytosol] + L-ascorbate [cytosol]
